Pathway figure: Complement cascade
Paper: The complement cascade in Alzheimer’s disease: modern implications of an ancient immune protagonist. Maria-Tzousi Papavergi, et al. Mol Neurodegener. 2026;21(NA). PMC12821280, F1
Possible Homo sapiens genes, matched automatically to the figure's text: C3, C1S, C1R, MASP1, MASP2, SRPX2, CR1, CSMD1, CD46, CD55, SUSD4, C2, C4A, C4B, FH, C5, C6, C7, CLU, CD59

Caption: Overview of the complement cascade. (A) The complement system can be activated by three different pathways: the classical, lectin and alternative pathways. The classical pathway is initiated when complement component 1 (C1) complex binds to an activator surface, such as antibody complexes, fibrillar amyloid-β (Aβ), and neurofibrillary tangles (NFTs), and can be inhibited by SRPX2 (Sushi Repeat Containing Protein X-linked 2) via binding to C1q. The lectin pathway is activated when microbial carbohydrates bind mannan binding lectin (MBL) in complex with MASP1/2. C1-INH (C1 inhibitor) is the central regulator of the classical and lectin pathways, acting by inactivating C1r, C1s, MASP-1, and MASP-2. The alternative pathway is activated by spontaneous hydrolysis of C3 and formation of a C3 convertase. All three pathways converge at C3, which is cleaved by the C3 convertases into C3a and C3b. At the level of the classical/lectin C3 convertase (C4bC2b; historically known as C4bC2a), regulators including CR1 (Complement Receptor 1), C4bp (C4 binding protein), CSMD1 (CUB and Sushi Multiple Domains 1), CD46 (membrane cofactor protein), CD55 (decay-accelerating factor), FI (Factor I) and SUSD4 (Sushi Domain Containing 4) either accelerate convertase decay or act as cofactors for FI-mediated cleavage of C3b and/or C4b. C3a promotes chemotaxis and cell activation via C3a receptor (C3aR). C3b can be converted to iC3b, which opsonizes targets for microglial phagocytosis via complement receptor 3 (CR3). Conversion of C3b to iC3b requires FI together with cofactors including CR1, CD46, and FH (Factor H). C3b can also bind to C4bC2b or C3bBb to form the C5 convertases. C5 is then cleaved into C5a, which promotes chemotaxis and cell activation via C5aR1, and C5b, which binds to C6, C7, C8 and C9 to form the membrane attack complex (MAC; C5b–9), ultimately resulting in membrane disruption and cell lysis. As illustrated, C5 convertases are negatively regulated by CR1, CD55, and FH through decay-acceleration, as well as by CR1, CD46, and FH acting as cofactors for FI-mediated inactivation of C3b. C5a, as well as C3a, can be inactivated by CPN (carboxypeptidase N), which removes their C-terminal arginine, thereby reducing their ability to bind and signal through their respective receptors. Finally, terminal pathway regulators including clusterin (Clu), vitronectin (Vn), CD59 (protectin), and CSMD1, prevent MAC formation. MAC structure adapted from PDB ID: 6H04. Figure created with Biorender.com
